# hsa-miR-4260

Organism: Homo sapiens
Source: miRTarBase
Content: experimentally tested microRNA to target interactions; genes are those of the organism named

Repressed targets with strong evidence (1):
- NR3C2 (nuclear receptor subfamily 3 group C member 2): Luciferase reporter assay, Western blotting, Microarray, Immunoprecipitaion (IP), qRT-PCR (site cttGCCCAAA); PMID 32338183

Weak evidence from HITS-CLIP, PMID 19536157 (5):
- CACNB2 (calcium voltage-gated channel auxiliary subunit beta 2)
- GDE1 (glycerophosphodiester phosphodiesterase 1)
- HLX (H2.0 like homeobox)
- RPTN (repetin)
- ZNF281 (zinc finger protein 281)

Weak evidence from HITS-CLIP, PMID 21572407 (1):
APOL4

Weak evidence from HITS-CLIP, PMID 23313552 (5):
APOL6, HBS1L, MEAF6, MINK1, SCAMP3

Weak evidence from HITS-CLIP, PMID 23824327 (12):
CDC42EP4, NMNAT2, PHF7, FAM151B, MSI1, GK5, ARPC1B, POMGNT1, P3H2, DNAJC6, PER1, CNBP

Weak evidence from HITS-CLIP, PMID 24906430 (2):
- GLI2 (GLI family zinc finger 2)
- MAPK10 (mitogen-activated protein kinase 10)

Weak evidence from PAR-CLIP, PMID 20371350 (3):
- IL21R (interleukin 21 receptor)
- RPL18A (ribosomal protein L18a)
- ZNF215 (zinc finger protein 215)

Weak evidence from PAR-CLIP, PMID 21572407 (2):
YIPF4, SRPRA

Weak evidence from PAR-CLIP, PMID 22012620 (2):
- SCIN (scinderin)
- USP44 (ubiquitin specific peptidase 44)

Weak evidence from PAR-CLIP, PMID 22100165 (4):
HOXD9, XPO6, DRAXIN, CNKSR3

Weak evidence from PAR-CLIP, PMID 23446348 (8):
UBBP4, PAQR3, H3-4, H1-5, DYNAP, CALM3, H2AC21, BAG5

Weak evidence from PAR-CLIP, PMID 23592263 (20):
ACTB, BICDL1, CCDC6, DAZAP2, ELOVL5, FXR2, IGF1R, KDELR1, KMT2D, LCOR, MARCKSL1, MDM4, MSC, PGPEP1, PRRC2B, RAC1, SLC7A5, TNRC6A, UBB, WNT10B

Weak evidence from PAR-CLIP, PMID 26701625 (10):
- BAP1 (BRCA1 associated deubiquitinase 1)
- CAPNS1 (calpain small subunit 1)
- CDKN1A (cyclin dependent kinase inhibitor 1A)
- COL18A1 (collagen type XVIII alpha 1 chain)
- HOXB6 (homeobox B6)
- MLX (MAX dimerization protein MLX)
- RHOC (ras homolog family member C)
- SBK1 (SH3 domain binding kinase 1)
- SKI (SKI proto-oncogene)
- SLC25A22 (solute carrier family 25 member 22)

Weak evidence from PAR-CLIP, PMID 27292025 (3):
- CRK (CRK proto-oncogene, adaptor protein)
- ERCC1 (ERCC excision repair 1, endonuclease non-catalytic subunit)
- GSTO1 (glutathione S-transferase omega 1)
